# Chmp5 (charged multivesicular body protein 5)

Organism: Mus musculus
Source: PhosphoSitePlus regulatory sites

Modified sites with a known effect (2):
- S26 phosphorylation: DCIGTVDsRAESIDK | domain Snf7 | function: protein stabilization | protein binding: USP8 (induced) | PMID 28553951
- S30 phosphorylation: TVDSRAEsIDKKISR | domain Snf7 | function: protein stabilization | protein binding: USP8 (induced) | PMID 28553951

Protein type: Cell cycle regulation; Vesicle
UniProt: Q9D7S9
